Curated chemical-gene interactions, Comparative Toxicogenomics Database
Organism: Rattus norvegicus

The compound results in increased expression of mRNA:
- Calcb, Cebpb, Clec2g, Ddx3y, Kdm5d (PMID 37852574)

The compound results in decreased expression of mRNA:
- H2-Q5, Mc2r, Mtarc1, Pck1 (PMID 37852574)

Effects on cell and tissue processes:
- the compound results in increased collagen fibril organization, in Muscle, Skeletal (PMID 37852574)
- the compound affects muscle cell development, in Muscle, Skeletal (PMID 37852574)

Compound: Telbivudine (MeSH D000077712)
